triticonazole
Xenopus laevis, Comparative Toxicogenomics Database, MeSH C412303

Interactions in context:
- triticonazole inhibits the reaction [[6-fluorotestosterone co-treated with Norgestrel] binds to and results in increased activity of AR.L protein] (PMID 33049310)
- triticonazole binds to and results in increased activity of ESR1.L protein (PMID 33049310)
- triticonazole binds to and results in increased activity of ESR2.L protein (PMID 33049310)
